Transcription factor: ESRRA (estrogen related receptor alpha)
Species: Homo sapiens
Database: HTRIdb
Content: experimentally verified transcription factor binding to human genes, grouped by technique and paper

Chromatin Immunoprecipitation, PMID 14978033 (1):
- ESRRA (estrogen related receptor alpha)

Chromatin Immunoprecipitation, PMID 16024613 (1):
- TFF1 (trefoil factor 1)

Chromatin Immunoprecipitation, PMID 20351196 (1):
CYP19A1
